enviPath rule bt0013-4165.2: substituted Pyridine > Add p-OH

[H][c:1]1[c:6][c:7][c:4](!@-[#6:9])[c:5][n:8]1>>[#6:9]!@-[c:4]1[c:7][c:6][c:1](-[#8]([H]))[n:8][c:5]1
[H][c:1]1[c:6][c:7][c:4](!@-[#6:9])[c:5][n:8]1
[#6:9]!@-[c:4]1[c:7][c:6][c:1](-[#8]([H]))[n:8][c:5]1